MNXR113687: 2,3-bis-(O-phytanyl)-sn-glycero-phospholipid:ferredoxin oxidoreductase

Reaction: Reduced acceptor (MNXM1102419) + 2,3-bis-O-(geranylgeranyl)-sn-glycerol 1-phosphate (MNXM741317) = 2,3-bis-O-(phytanyl)-sn-glycerol 1-phosphate (MNXM145628) + Acceptor (MNXM8975)
Not balanced or not checked.
Compounds:
- Reduced acceptor (MNXM1102419; keggC:C00030)
- 2,3-bis-O-(geranylgeranyl)-sn-glycerol 1-phosphate (MNXM741317; chebi:58837), C43H71O6P, charge -2, SMILES CC(C)=CCC/C(C)=C/CC/C(C)=C/CC/C(C)=C/COC[C@@H](COP(=O)([O-])[O-])OC/C=C(\C)CC/C=C(\C)CC/C=C(\C)CCC=C(C)C
- 2,3-bis-O-(phytanyl)-sn-glycerol 1-phosphate (MNXM145628; chebi:73125), C43H87O6P, charge -2, SMILES CC(C)CCC[C@@H](C)CCC[C@@H](C)CCC[C@@H](C)CCOC[C@@H](COP(=O)([O-])[O-])OCC[C@H](C)CCC[C@H](C)CCC[C@H](C)CCCC(C)C
- Acceptor (MNXM8975; keggC:C00028)
EC numbers: 1.3.7.11 (2,3-bis-O-geranylgeranyl-sn-glycero-phospholipid reductase)

The same reaction in each source database:
- KEGG R10331 (2,3-bis-(O-phytanyl)-sn-glycero-phospholipid:ferredoxin oxidoreductase): 2,3-Bis-(O-phytanyl)-sn-glycerol 1-phosphate + Acceptor <=> 2,3-Bis-(O-geranylgeranyl)-sn-glycerol 1-phosphate + Reduced acceptor
